Pathway figure: Differential expressed genes predicted to be involved in the ‘phenylpropanoid biosynthesis’ pathway
Paper: Transcriptomic analysis of Pak Choi under acute ozone exposure revealed regulatory mechanism against ozone stress. Lu Zhang, et al. BMC Plant Biol. 2017;17:236. PMC5721698, F6

Caption: Differential expressed genes predicted to be involved in the ‘phenylpropanoid biosynthesis’ pathway. Each red block means one DEG which had increased expression-
